Type: small molecule
Organism: Homo sapiens

Curated causal relations that act on it:
- PCC (complex: PCCA, PCCB) up-regulates the quantity of [this small molecule] by chemical modification.
  Evidence (PMID 15890657; Homo sapiens): Propionyl-CoA carboxylase (PCC) is a biotin-dependent mitochondrial enzyme that catalyzes the conversion of propionyl-CoA to D-methylmalonyl-CoA. PCC consists of two heterologous subunits, alpha PCC and beta PCC, which are encoded by the nuclear PCCA and PCCB genes, respectively.
- propionyl-CoA(4-) (small molecule) up-regulates the quantity of [this small molecule] as its precursor.
  Evidence (PMID 15890657; Homo sapiens): Propionyl-CoA carboxylase (PCC) is a biotin-dependent mitochondrial enzyme that catalyzes the conversion of propionyl-CoA to D-methylmalonyl-CoA. PCC consists of two heterologous subunits, alpha PCC and beta PCC, which are encoded by the nuclear PCCA and PCCB genes, respectively.
- MMUT (Methylmalonyl-CoA mutase, mitochondrial) down-regulates the quantity of [this small molecule] by chemical modification.
  Evidence (PMID 1978672; Homo sapiens): Methylmalonyl-CoA mutase (MCM) is an adenosylcobalamin-dependent enzyme that catalyses isomerization between methylmalonyl-CoA and succinyl-CoA (3-carboxypropionyl-CoA).

Regulated entity: (S)-methylmalonyl-CoA(5-)
Identifier: CHEBI:57327